Tbr1 (MGI:MGI:107404)
Organism: Mus musculus
Type: Gene Ontology causal activity model

Annotated activities:
- Tbr1 has DNA binding [direct assay: PMID 15584924]
- Tbr1 has DNA-binding transcription factor activity [direct assay: PMID 14999075]
- Tbr1 has RNA polymerase II cis-regulatory region sequence-specific DNA binding [direct assay: PMID 20615956]
- Tbr1 acts causally upstream of or within amygdala development [mutant phenotype: PMID 24441682]
- Tbr1 acts causally upstream of or within positive regulation of transcription by RNA polymerase II (input Il7r) [direct assay: PMID 15584924]
- Tbr1 acts causally upstream of or within positive regulation of transcription by RNA polymerase II (input Fgf4) [direct assay: PMID 15584924]
- Tbr1 acts causally upstream of or within hindbrain development (results in development of deep cerebellar nucleus) [mutant phenotype: PMID 16540585]
- Tbr1 acts causally upstream of or within positive regulation of transcription by RNA polymerase II (input Grin2b) [direct assay: PMID 15584924]
- Tbr1 acts causally upstream of or within regulation of axon guidance (occurs in telencephalon) [mutant phenotype: PMID 24441682]
- Tbr1 acts causally upstream of or within neuron differentiation [mutant phenotype: PMID 20615956]
- Tbr1 acts causally upstream of or within regulation of axon guidance [mutant phenotype: PMID 11967891]
- Tbr1 acts causally upstream of or within conditioned taste aversion [mutant phenotype: PMID 24441682]
- Tbr1 acts causally upstream of or within regulation of gene expression [mutant phenotype: PMID 20615956]
- Tbr1 acts causally upstream of or within regulation of neuron projection development [mutant phenotype: PMID 20615956]
- Tbr1 acts causally upstream of or within commitment of neuronal cell to specific neuron type in forebrain (results in commitment to cerebral cortex neuron) [genetic interaction: PMID 23144223]
- Tbr1 acts causally upstream of or within positive regulation of transcription by RNA polymerase II [genetic interaction: PMID 15584924]
- Tbr1 acts causally upstream of or within specification of animal organ identity [mutant phenotype: PMID 20615956]
Other statements:
- Tbr1 (located in nucleus (part of CNS neuron (sensu Vertebrata); part of brain)) [direct assay: PMID 14999075]
- Tbr1 (located in nucleus (part of cerebellum)) [direct assay: PMID 16202707]